Participants:
- 2-dehydroxy-2-en-4-oxoafricanol: CHEBI:234489; formula C15H22O, charge 0; SMILES CC1=C2CC(C)(C)C[C@H]3C[C@@]3(C)[C@@H]2CC1=O
- 3 x reduced [NADPH--hemoprotein reductase]: GENERIC:11964; reactive part FMNH2 (CHEBI:57618)
- 3 x O2 [dioxygen]: CHEBI:15379; formula O2, charge 0; SMILES O=O
- ophiocerate: CHEBI:234490; formula C15H19O3, charge -1; SMILES CC1=C2CC(C)(C)C[C@H]3C[C@@]3(C(=O)[O-])[C@@H]2CC1=O
- 3 x oxidized [NADPH--hemoprotein reductase]: GENERIC:11965; reactive part FMN (CHEBI:58210)
- 4 x H2O [water]: CHEBI:15377; formula H2O, charge 0; SMILES O
- 4 x H(+) [hydron]: CHEBI:15378; formula H, charge 1; SMILES [H+]
Reaction SMILES (left to right): [H][C@@]12CC(C)(C)C/C3=C(\C)C(=O)C[C@@]3([H])[C@]1(C)C2.CC1=C(C)C=C2C(=C1)NC1=C(NC(=O)NC1=O)N2C[C@H](O)[C@H](O)[C@H](O)COP(=O)([O-])[O-].CC1=C(C)C=C2C(=C1)NC1=C(NC(=O)NC1=O)N2C[C@H](O)[C@H](O)[C@H](O)COP(=O)([O-])[O-].CC1=C(C)C=C2C(=C1)NC1=C(NC(=O)NC1=O)N2C[C@H](O)[C@H](O)[C@H](O)COP(=O)([O-])[O-].O=O.O=O.O=O>>[H][C@@]12CC(C)(C)C/C3=C(\C)C(=O)C[C@@]3([H])[C@]1(C(=O)[O-])C2.CC1=C(C)C=C2C(=C1)/N=C1/C(=O)[N-]C(=O)N=C1N2C[C@H](O)[C@H](O)[C@H](O)COP(=O)([O-])[O-].CC1=C(C)C=C2C(=C1)/N=C1/C(=O)[N-]C(=O)N=C1N2C[C@H](O)[C@H](O)[C@H](O)COP(=O)([O-])[O-].CC1=C(C)C=C2C(=C1)/N=C1/C(=O)[N-]C(=O)N=C1N2C[C@H](O)[C@H](O)[C@H](O)COP(=O)([O-])[O-].[H]O[H].[H]O[H].[H]O[H].[H]O[H].[H+].[H+].[H+].[H+]
Status: approved, chemically balanced.

Enzymes curated in Swiss-Prot (1 proteins, 1 organisms):
- Amphichorda felina (Entomopathogenic fungus) (Beauveria felina): Cytochrome P450 monooxygenase ifeC (P9WEE9; physiological direction left-to-right; experimental; PMID:39915105)

Literature: PMID:39915105

These participants make up RHEA:85639: 2-dehydroxy-2-en-4-oxoafricanol + 3 reduced [NADPH--hemoprotein reductase] + 3 O2 = ophiocerate + 3 oxidized [NADPH--hemoprotein reductase] + 4 H2O + 4 H(+)
